Reaction: D-Alaninoylhydroxamic acid + NH4(+) = 1,2-diaminopropanoate + hydroxylamine
Not balanced or not checked.
Compounds:
- D-Alaninoylhydroxamic acid (MNXM167532; sabiorkM:24939)
- NH4(+) (MNXM729302; chebi:28938), H4N, charge 1, SMILES [H][N+]([H])([H])[H]
- 1,2-diaminopropanoate (MNXM32130; metacycM:CPD0-1578), C3H9N2O, charge 1, SMILES CC([NH3+])C(N)=O
- hydroxylamine (MNXM730229; chebi:15429), H3NO, charge 0, SMILES [H]ON([H])[H]

The same reaction in each source database:
- SABIO-RK: Hydroxylamine + D-Alaninamide = NH3 + D-Alaninoylhydroxamic acid

Names: amidase
EC numbers: 3.5.1.4 (amidase)
Source identifiers: SABIO-RK 10152
MetaNetX MNXR129483
